LINC02898 (Homo sapiens): relations recorded in Comparative Toxicogenomics Database

LINC02898 is affected by S-(1,2-dichlorovinyl)-L-cysteine [PMID 35811015]; lipopolysaccharide [PMID 35811015]; rifampicin [PMID 24552687].